One subsystem of iSynCJ816, a genome-scale metabolic model of Synechocystis sp. PCC 6803: 12 reactions and 9 genes.
The model file names no subsystems; reactions are grouped by the subsystem or pathway that their identifiers have in BiGG, VMH, KEGG or MetaCyc, so a group may be only a fragment of its pathway.

- (S)-2-Acetolactate + H+ + NADPH -> (R)-2,3-Dihydroxy-3-methylbutanoate + NADP+ in the cytosol. Ketol-acid reductoisomerase (2,3-dihydroxy-3-methylbutanoate) (EC 1.1.1.86, 1.1.1.383), encoded by ilvC [SGL_RS17215].
- (R)-2,3-Dihydroxy-3-methylbutanoate -> 3-Methyl-2-oxobutanoate + H2O in the cytosol. Dihydroxy-acid dehydratase (2,3-dihydroxy-3-methylbutanoate) (EC 4.2.1.9), encoded by ilvD [SGL_RS18015].
- 2-Oxoglutarate + L-Valine <-> 3-Methyl-2-oxobutanoate + L-Glutamate in the cytosol. Valine transaminase (EC 2.6.1.42, 2.6.1.6), encoded by SGL_RS16510.
- 3-Methyl-2-oxobutanoate + Acetyl-CoA + H2O -> 3-Carboxy-3-hydroxy-4-methylpentanoate + CoA + H+ in the cytosol. 2-isopropylmalate synthase (EC 2.3.3.13), encoded by SGL_RS11140 or SGL_RS12850.
- 2-Isopropylmaleate + H2O <-> 3-Carboxy-3-hydroxy-4-methylpentanoate in the cytosol. 2-isopropylmalate hydratase (EC 4.2.1.33), encoded by leuD [SGL_RS10800] and leuC [SGL_RS17620].
- 2-Oxoglutarate + L-Leucine <-> 4-Methyl-2-oxopentanoate + L-Glutamate in the cytosol. Leucine transaminase (EC 2.6.1.42, 2.6.1.6, 2.6.1.67), encoded by SGL_RS16510.
- 2-Oxoglutarate + L-Isoleucine <-> (S)-3-Methyl-2-oxopentanoate + L-Glutamate in the cytosol. Isoleucine transaminase (EC 2.6.1.42), encoded by SGL_RS16510.
- (R)-2,3-Dihydroxy-3-methylpentanoate -> (S)-3-Methyl-2-oxopentanoate + H2O in the cytosol. Dihydroxy-acid dehydratase (2,3-dihydroxy-3-methylpentanoate) (EC 4.2.1.9), encoded by ilvD [SGL_RS18015].
- 3-Carboxy-2-hydroxy-4-methylpentanoate + NAD+ -> 3-Carboxy-4-methyl-2-oxopentanoate + H+ + NADH in the cytosol. 3-isopropylmalate dehydrogenase (EC 1.1.1.85), encoded by leuB [SGL_RS09375].
- 3-Carboxy-4-methyl-2-oxopentanoate + H+ -> 4-Methyl-2-oxopentanoate + CO2 in the cytosol. 2-Oxo-4-methyl-3-carboxypentanoate decarboxylation (EC 1.1.1.85), no gene assigned.
- 3-Carboxy-2-hydroxy-4-methylpentanoate <-> 2-Isopropylmaleate + H2O in the cytosol. 3-isopropylmalate dehydratase (EC 4.2.1.33), encoded by leuD [SGL_RS10800] and leuC [SGL_RS17620].
- 3-Hydroxy-2-methylpropanoate + NAD+ -> H+ + (S)-Methylmalonate semialdehyde + NADH in the cytosol. 3-hydroxyisobutyrate dehydrogenase (EC 1.1.1.35), encoded by SGL_RS13640.

Subsystem: Valine, leucine, and isoleucine metabolism